Pathway figure: Colorectal Cancer and Purinergic Signalling: An Overview
Paper: Colorectal Cancer and Purinergic Signalling: An Overview. Gabriela Gonçalves Roliano, et al. Cancers (Basel). 2022 Oct;14(19):4887. PMC9563451, F2
Automatic matches of the figure's words to Homo sapiens gene names (unchecked): PANX1, ADO, ADA, CD38
Automatic matches of the figure's words to Mus musculus gene names (unchecked): Panx1, Ado, Ada, Cd38

Caption: Purinergic signaling cascade: Intracellular ATP is externalized by the PNX1 channel and activates P2 receptors. P2Rs are divided into two major categories: P2X1-7 and P2Y1,2,4,6,11–14. ATP is hydrolyzed by E-NTPDase1/CD39 to ADP, which also binds to P2YR and is further hydrolyzed by CD39 to AMP. AMP is also formed through an alternative pathway that involves the enzymes NAD+-glycohydrolase/CD38, which converts NAD+ to ADP-ribose, and NPP1/CD203a, which metabolizes ADP-ribose to AMP. Once AMP is formed by the canonical and/or non-canonical pathway, it is hydrolyzed by ecto-5′-nucleotidase/CD73 to ADO, thus connecting both adenosinergic pathways. ADO binds to the P1 receptors, which are divided into A1, A2A, A2B and A3, each with different ligand affinities. ADO is internalized into the cell through ENTs or CNTs and/or it is deaminated to INO by ADA. Abbreviations: ATP (adenosine triphosphate); ADP (adenosine diphosphate); AMP (adenosine monophosphate); ADO (adenosine); INO (inosine); NAD+ (nicotinamide adenine dinucleotide); PNX1 (Pannexin-1); P2X (ionotropic purinergic receptors); P2Y (metabotropic purinergic receptors); P1 (adenosine metabotropic receptors); E-NTPDase1/CD39 (ecto-nucleoside triphosphate diphosphohydrolase 1); ENTs (nucleoside equilibrative transporters); CNTs (concentrative nucleoside transporters); ADA (adenosine deaminase).
